Reaction: dihydrosanguinarine:NADP+ oxidoreductase
KEGG reaction R10799

Equation:
Dihydrosanguinarine + NADP+ <=> Sanguinarine + NADPH + H+

Compounds:
  NADPH (C00005, C21H30N7O17P3)
  NADP+ (C00006, C21H29N7O17P3)
  H+ (C00080, H)
  Dihydrosanguinarine (C05191, C20H15NO4)
  Sanguinarine (C06162, C20H14NO4)

Substrate-product pairs:
  NADPH / NADP+ (RC00001)
  Dihydrosanguinarine / Sanguinarine (RC01204)

Enzymes:
  sanguinarine reductase (EC 1.3.1.107)

Cross-references:
  RHEA: 41659
